Organism: Homo sapiens

Complexes listed under this subunit:
- Laminin-5: [this subunit], LAMC2, LAMA3 [ComplexPortal, SIGNOR; PMID 17453709, 14755292]

Subunit: LAMB3